Peanut Oil
Homo sapiens, Comparative Toxicogenomics Database, MeSH D000074241

Interactions in context:
- Acetylcysteine inhibits the reaction [[Peanut Oil results in increased abundance of Particulate Matter] which results in increased cleavage of CASP1 protein] (PMID 30878009)
- Acetylcysteine inhibits the reaction [[Peanut Oil results in increased abundance of Particulate Matter] which results in increased expression of CASP1 mRNA] (PMID 30878009)
- [Peanut Oil results in increased abundance of Particulate Matter] which results in increased cleavage of CASP1 protein (PMID 30878009)
- [Peanut Oil results in increased abundance of Particulate Matter] which results in increased expression of CASP1 mRNA (PMID 30878009)
- [Peanut Oil results in increased abundance of Particulate Matter] which results in decreased secretion of FGF2 protein (PMID 31026735)
- Acetylcysteine inhibits the reaction [[Peanut Oil results in increased abundance of Particulate Matter] which results in increased expression of IL1B mRNA] (PMID 30878009)
- Acetylcysteine inhibits the reaction [[Peanut Oil results in increased abundance of Particulate Matter] which results in increased expression of IL1B protein] (PMID 30878009)
- [Peanut Oil results in increased abundance of Particulate Matter] which results in increased expression of IL1B mRNA (PMID 30878009)
- [Peanut Oil results in increased abundance of Particulate Matter] which results in increased expression of IL1B protein (PMID 30878009)
- [Peanut Oil results in increased abundance of Particulate Matter] which results in decreased expression of KDR protein (PMID 31026735)
- [Peanut Oil results in increased abundance of Particulate Matter] which results in decreased expression of MAPK1 mRNA (PMID 31026735)
- [Peanut Oil results in increased abundance of Particulate Matter] which results in decreased phosphorylation of MAPK1 protein (PMID 31026735)
- [Peanut Oil results in increased abundance of Particulate Matter] which results in decreased expression of MAPK3 mRNA (PMID 31026735)
- [Peanut Oil results in increased abundance of Particulate Matter] which results in decreased phosphorylation of MAPK3 protein (PMID 31026735)
- [Peanut Oil results in increased abundance of Particulate Matter] which results in decreased expression of MTOR mRNA (PMID 31026735)
- [Peanut Oil results in increased abundance of Particulate Matter] which results in decreased phosphorylation of MTOR protein (PMID 31026735)
- Acetylcysteine inhibits the reaction [[Peanut Oil results in increased abundance of Particulate Matter] which results in increased expression of NLRP3 mRNA] (PMID 30878009)
- Acetylcysteine inhibits the reaction [[Peanut Oil results in increased abundance of Particulate Matter] which results in increased expression of NLRP3 protein] (PMID 30878009)
- [Peanut Oil results in increased abundance of Particulate Matter] which results in increased expression of NLRP3 mRNA (PMID 30878009)
- [Peanut Oil results in increased abundance of Particulate Matter] which results in increased expression of NLRP3 protein (PMID 30878009)
- Acetylcysteine inhibits the reaction [[Peanut Oil results in increased abundance of Particulate Matter] which results in decreased expression of VEGFA protein] (PMID 30878009)
- Acetylcysteine inhibits the reaction [[Peanut Oil results in increased abundance of Particulate Matter] which results in increased expression of VEGFA mRNA] (PMID 30878009)
- [Peanut Oil results in increased abundance of Particulate Matter] which results in decreased expression of VEGFA mRNA (PMID 30878009, 31026735)
- [Peanut Oil results in increased abundance of Particulate Matter] which results in decreased expression of VEGFA protein (PMID 30878009)
- [Peanut Oil results in increased abundance of Particulate Matter] which results in decreased phosphorylation of VEGFA protein (PMID 31026735)
- [Peanut Oil results in increased abundance of Particulate Matter] which results in decreased secretion of VEGFA protein (PMID 31026735)

Effects on cell and tissue processes:
- [Peanut Oil results in increased abundance of Particulate Matter] which results in decreased angiogenesis, in Human Umbilical Vein Endothelial Cells (PMID 31026735)
- VEGFA protein inhibits the reaction [[Peanut Oil results in increased abundance of Particulate Matter] which results in decreased angiogenesis], in Human Umbilical Vein Endothelial Cells (PMID 31026735)
- Acetylcysteine inhibits the reaction [[Peanut Oil results in increased abundance of Particulate Matter] which results in decreased cellular metabolic process], in Human Umbilical Vein Endothelial Cells (PMID 30878009)
- [Peanut Oil results in increased abundance of Particulate Matter] which results in decreased cellular metabolic process, in Human Umbilical Vein Endothelial Cells (PMID 30878009, 31026735)
- Acetylcysteine inhibits the reaction [[Peanut Oil results in increased abundance of Particulate Matter] which results in decreased reactive oxygen species biosynthetic process], in Human Umbilical Vein Endothelial Cells, Mitochondria (PMID 30878009)
- Acetylcysteine inhibits the reaction [[Peanut Oil results in increased abundance of Particulate Matter] which results in decreased reactive oxygen species biosynthetic process], in Human Umbilical Vein Endothelial Cells, Intracellular Space (PMID 30878009)
- [Peanut Oil results in increased abundance of Particulate Matter] which results in decreased reactive oxygen species biosynthetic process, in Human Umbilical Vein Endothelial Cells, Mitochondria (PMID 30878009)
- [Peanut Oil results in increased abundance of Particulate Matter] which results in decreased reactive oxygen species biosynthetic process, in Human Umbilical Vein Endothelial Cells, Intracellular Space (PMID 30878009)
- Acetylcysteine inhibits the reaction [[Peanut Oil results in increased abundance of Particulate Matter] which results in decreased tube formation], in Human Umbilical Vein Endothelial Cells (PMID 30878009)
- [Peanut Oil results in increased abundance of Particulate Matter] which results in decreased tube formation, in Human Umbilical Vein Endothelial Cells (PMID 30878009, 31026735)
- VEGFA protein inhibits the reaction [[Peanut Oil results in increased abundance of Particulate Matter] which results in decreased tube formation], in Human Umbilical Vein Endothelial Cells (PMID 31026735)
